microRNA: hsa-miR-4427
Species: Homo sapiens
Database: miRTarBase
Content: experimentally tested microRNA to target interactions; genes are those of the organism named

Weak evidence from HITS-CLIP, PMID 23313552 (1):
SLC16A6

Weak evidence from HITS-CLIP, PMID 23824327 (11):
SPATS2, RAB8A, SPATA3, TLX1, PHF3, PIP4P2, KDELR1, PANK1, SAMD4A, GJD3, OMA1

Weak evidence from HITS-CLIP, PMID 24906430 (1):
ERBB2

Weak evidence from HITS-CLIP, PMID 27418678 (1):
RAI1

Weak evidence from PAR-CLIP, PMID 20371350 (3):
MRPL35, PAGR1, MSH6

Weak evidence from PAR-CLIP, PMID 21572407 (4):
SPCS3 UBXN2A GEMIN2 FAM217B

Weak evidence from PAR-CLIP, PMID 22012620 (3):
JADE1, FNBP1, MCMBP

Weak evidence from PAR-CLIP, PMID 22100165 (7):
TSC22D2, FPR2, SMC3, FAM9C, DTWD2, WNT5A, PEX2

Weak evidence from PAR-CLIP, PMID 22291592 (2):
HEMK2, ARL6IP6

Weak evidence from PAR-CLIP, PMID 23446348 (10):
- ERCC4 (ERCC excision repair 4, endonuclease catalytic subunit)
- SMUG1 (single-strand-selective monofunctional uracil-DNA glycosylase 1)
- ATAD5 (ATPase family AAA domain containing 5)
- FOXN2 (forkhead box N2)
- ZNF491 (zinc finger protein 491)
- PSD3 (pleckstrin and Sec7 domain containing 3)
- DDX3X (DEAD-box helicase 3 X-linked)
- SEPTIN2 (septin 2)
- NUCKS1 (nuclear casein kinase and cyclin dependent kinase substrate 1)
- TMEM100 (transmembrane protein 100)

Weak evidence from PAR-CLIP, PMID 23592263 (6):
LPP ZNF740 RASSF8 PLAGL2 PRICKLE4 TBL1XR1

Weak evidence from PAR-CLIP, PMID 26701625 (2):
ERRFI1, SERTAD2

Weak evidence from PAR-CLIP, PMID 27292025 (2):
- ATOX1 (antioxidant 1 copper chaperone)
- GABARAP (GABA type A receptor-associated protein)
